Curated chemical-gene interactions, Comparative Toxicogenomics Database
Organism: Danio rerio

Effects on cell and tissue processes:
- the compound results in increased negative regulation of blood circulation, in Cardiovascular System (PMID 20737414)

Compound: Dextromethorphan (MeSH D003915)
